Organism: Saccharomyces cerevisiae S288C
Source: CYC2008 curated catalogue

Subunits:
1. AFG3
2. YTA12

Method: Affinity Capture-Western
References: PMID 8681382

Complex: m-AAA complex